Relations of Homo sapiens JAKMIP1 in Comparative Toxicogenomics Database, through Pathway Commons
Gene-to-gene relations here were derived automatically, often by joining two papers through a shared chemical. They need not mean that one gene acts on the other.

JAKMIP1 is affected by Aflatoxin B2 alpha [PMID 30157460]; CGP 52608 [PMID 28238834]; Copper [PMID 20971185]; aldehyde [PMID 25014914]; benzo[a]pyrene [PMID 27901495]; benzo[e]pyrene [PMID 30157460]; bisphenol A [PMID 31601247]; butanal [PMID 26079696]; carbamazepine [PMID 25979313]; ethylparaben [PMID 37690743]; fonofos [PMID 22847954]; fulvestrant [PMID 31601247]; methapyrilene [PMID 30157460]; parathion [PMID 22847954]; pentanal [PMID 26079696]; propanal [PMID 26079696]; terbufos [PMID 22847954]; trichostatin A [PMID 24935251]; valproic acid [PMID 25979313, 29154799].
JAKMIP1 is in a complex with RORA.